16alpha,17beta-estriol 3-O-(beta-D-glucuronate)(in) + ATP + H2O = 16alpha,17beta-estriol 3-O-(beta-D-glucuronate)(out) + ADP + phosphate + H(+)
Rhea reaction RHEA:86859

Left side:
- 16alpha,17beta-estriol 3-O-(beta-D-glucuronate) [estriol 3-O-(β-D-glucuronide)(1−)] (inside): CHEBI:136649; formula C24H31O9, charge -1; SMILES C[C@]12CC[C@@H]3c4ccc(O[C@@H]5O[C@H](C(=O)[O-])[C@@H](O)[C@H](O)[C@H]5O)cc4CC[C@H]3[C@@H]1C[C@@H](O)[C@@H]2O
- ATP [ATP(4−)]: CHEBI:30616; formula C10H12N5O13P3, charge -4; SMILES Nc1ncnc2c1ncn2[C@@H]1O[C@H](COP(=O)([O-])OP(=O)([O-])OP(=O)([O-])[O-])[C@@H](O)[C@H]1O
- H2O [water]: CHEBI:15377; formula H2O, charge 0; SMILES O
Right side:
- 16alpha,17beta-estriol 3-O-(beta-D-glucuronate) [estriol 3-O-(β-D-glucuronide)(1−)] (outside): CHEBI:136649; formula C24H31O9, charge -1; SMILES C[C@]12CC[C@@H]3c4ccc(O[C@@H]5O[C@H](C(=O)[O-])[C@@H](O)[C@H](O)[C@H]5O)cc4CC[C@H]3[C@@H]1C[C@@H](O)[C@@H]2O
- ADP [ADP(3−)]: CHEBI:456216; formula C10H12N5O10P2, charge -3; SMILES Nc1ncnc2c1ncn2[C@@H]1O[C@H](COP(=O)([O-])OP(=O)([O-])[O-])[C@@H](O)[C@H]1O
- phosphate [hydrogenphosphate]: CHEBI:43474; formula HO4P, charge -2; SMILES O=P([O-])([O-])O
- H(+) [hydron]: CHEBI:15378; formula H, charge 1; SMILES [H+]
Reaction SMILES (left to right): [H][C@@]12CCC3=C(C=CC(O[C@@H]4O[C@H](C(=O)[O-])[C@@H](O)[C@H](O)[C@H]4O)=C3)[C@@]1([H])CC[C@]1(C)[C@@H](O)[C@H](O)C[C@@]21[H].NC1=NC=NC2=C1N=CN2[C@@H]1O[C@H](COP(=O)([O-])OP(=O)([O-])OP(=O)([O-])[O-])[C@@H](O)[C@H]1O.[H]O[H]>>[H][C@@]12CCC3=C(C=CC(O[C@@H]4O[C@H](C(=O)[O-])[C@@H](O)[C@H](O)[C@H]4O)=C3)[C@@]1([H])CC[C@]1(C)[C@@H](O)[C@H](O)C[C@@]21[H].NC1=NC=NC2=C1N=CN2[C@@H]1O[C@H](COP(=O)([O-])OP(=O)([O-])[O-])[C@@H](O)[C@H]1O.O=P([O-])([O-])O.[H+]
Status: approved, transport across a membrane, chemically balanced.
Specific form of: a beta-D-glucuronoside(in) + ATP + H2O = a beta-D-glucuronoside(out) + ADP + phosphate + H(+) (RHEA:86935)

Enzymes curated in Swiss-Prot (13 proteins, 7 organisms):
- Homo sapiens (Human): ABCC3, ATP-binding cassette sub-family C member 3 (O15438; physiological direction left-to-right; experimental; PMID:29175180); ABCC2, ATP-binding cassette sub-family C member 2 (Q92887; physiological direction left-to-right; experimental; PMID:29175180); ABCG2, Broad substrate specificity ATP-binding cassette transporter ABCG2 (Q9UNQ0; physiological direction left-to-right; experimental; PMID:29175180)
- Bos taurus (Bovine): ABCG2, Broad substrate specificity ATP-binding cassette transporter ABCG2 (Q4GZT4; physiological direction left-to-right; by similarity)
- Macaca mulatta (Rhesus macaque): ABCG2, Broad substrate specificity ATP-binding cassette transporter ABCG2 (Q5MB13; physiological direction left-to-right; by similarity)
- Mus musculus (Mouse): Abcc3, ATP-binding cassette sub-family C member 3 (B2RX12; physiological direction left-to-right; by similarity); Abcg2, Broad substrate specificity ATP-binding cassette transporter ABCG2 (Q7TMS5; physiological direction left-to-right; by similarity); Abcc2, ATP-binding cassette sub-family C member 2 (Q8VI47; physiological direction left-to-right; by similarity)
- Oryctolagus cuniculus (Rabbit): ABCC2, ATP-binding cassette sub-family C member 2 (Q28689; physiological direction left-to-right; by similarity)
- Rattus norvegicus (Rat): Abcc3, ATP-binding cassette sub-family C member 3 (O88563; physiological direction left-to-right; by similarity); Abcc2, ATP-binding cassette sub-family C member 2 (Q63120; physiological direction left-to-right; by similarity); Abcg2, Broad substrate specificity ATP-binding cassette transporter ABCG2 (Q80W57; physiological direction left-to-right; by similarity)
- Sus scrofa (Pig): ABCG2, Broad substrate specificity ATP-binding cassette transporter ABCG2 (Q8MIB3; physiological direction left-to-right; by similarity)

Literature: PMID:29175180
